Riboflavin metabolism in Yarrowia lipolytica CLIB122
Subsystem of OptFlux repository model iYali4, a genome-scale metabolic model of Yarrowia lipolytica CLIB122. It holds 11 reactions and 9 genes.

1. 3,4-dihydroxy-2-butanone-4-phosphate synthase (38), EC 4.1.99.12
   D-ribulose 5-phosphate_C5H11O8P -> H+_p+1 + formate_CH2O2 + 2-hydroxy-3-oxobutyl phosphate_C4H9O6P  (cytoplasm)
   Genes: YALI0B08965g

2. 2,5-diamino-6-ribitylamino-4(3H)-pyrimidinone 5'-phosphate deaminase (14), EC 3.5.4.-
   H+_p+1 + H2O_H2O + 2,5-diamino-6-(5-phosphono)ribitylamino-4(3H)-pyrimidinone_C9H18N5O8P -> 5-amino-6-(5-phosphoribitylamino)uracil_C9H15N4O9P + ammonium_H3N  (cytoplasm)
   Genes: YALI0F12199g

3. 2,5-diamino-6-ribosylamino-4(3H)-pyrimidinone 5'-phosphate reductase (NADPH) (15), EC 1.1.1.302
   H+_p+1 + 2,5-diamino-4-hydroxy-6-(5-phosphoribosylamino)pyrimidine_C9H14N5O8P + NADPH_C21H30N7O17P3 -> 2,5-diamino-6-(5-phosphono)ribitylamino-4(3H)-pyrimidinone_C9H18N5O8P + NADP(+)_C21H28N7O17P3  (cytoplasm)
   Genes: YALI0D06501g

4. FMN adenylyltransferase (440), EC 2.7.7.2
   H+_p+1 + ATP_C10H16N5O13P3 + FMN_C17H21N4O9P -> diphosphate_H4O7P2 + FAD_C27H33N9O15P2  (cytoplasm)
   Genes: YALI0D25564g

5. riboflavin synthase (967), EC 2.5.1.78
   2-hydroxy-3-oxobutyl phosphate_C4H9O6P + 5-amino-6-(D-ribitylamino)uracil_C9H16N4O6 -> 2 H2O_H2O + phosphate_H3O4P + 6,7-dimethyl-8-(1-D-ribityl)lumazine_C13H18N4O6  (cytoplasm)
   Genes: YALI0A12045g

6. GTP cyclohydrolase II (525), EC 3.5.4.25
   3 H2O_H2O + GTP_C10H16N5O14P3 -> 2 H+_p+1 + formate_CH2O2 + 2,5-diamino-4-hydroxy-6-(5-phosphoribosylamino)pyrimidine_C9H14N5O8P + diphosphate_H4O7P2  (cytoplasm)
   Genes: YALI0E02288g

7. riboflavin synthase (968), EC 2.5.1.9
   2 6,7-dimethyl-8-(1-D-ribityl)lumazine_C13H18N4O6 -> riboflavin_C17H20N4O6 + 5-amino-6-(D-ribitylamino)uracil_C9H16N4O6  (cytoplasm)
   Genes: YALI0C01111g

8. riboflavin kinase (965), EC 2.7.1.26
   ATP_C10H16N5O13P3 + riboflavin_C17H20N4O6 -> H+_p+1 + ADP_C10H15N5O10P2 + FMN_C17H21N4O9P  (cytoplasm)
   Genes: YALI0B01826g

9. acid phosphatase (secreted) (116), EC 3.1.3.2
   FMN_C17H21N4O9P + H2O_H2O -> phosphate_H3O4P + riboflavin_C17H20N4O6  (extracellular)
   Genes: YALI0C06930g

10. riboflavin kinase (966), EC 2.7.1.26
   ATP_C10H16N5O13P3 + riboflavin_C17H20N4O6 -> H+_p+1 + ADP_C10H15N5O10P2 + FMN_C17H21N4O9P  (mitochondrion)
   Genes: YALI0B01826g

11. FMN adenylyltransferase (1790), EC 2.7.7.2
   H+_p+1 + ATP_C10H16N5O13P3 + FMN_C17H21N4O9P -> diphosphate_H4O7P2 + FAD_C27H33N9O15P2  (mitochondrion)